# Neurofibrillary tangle formation
Type: phenotype
Organism: Homo sapiens
Identifier: SIGNOR-PH58

Targets:
1. Neurofibrillary tangle formation (phenotype) up-regulates Apoptosis (phenotype) (indirect). PMID 11578751